all-trans-pentaprenyl-diphosphate diphosphate-lyase (beta-geranylfarnesene-forming)
KEGG reaction R11853

Equation:
all-trans-Pentaprenyl diphosphate <=> beta-Geranylfarnesene + Diphosphate

Compounds:
* Diphosphate (C00013, H4P2O7)
* all-trans-Pentaprenyl diphosphate (C04217, C25H44O7P2)
* beta-Geranylfarnesene (C21716, C25H40)

Substrate-product pairs:
* all-trans-Pentaprenyl diphosphate / beta-Geranylfarnesene (RC00637)

Enzymes:
* beta-geranylfarnesene synthase (EC 4.2.3.188)

Cross-references:
* RHEA: 54503
